# Pyrithione zinc (USAN/INN)
KEGG drug D01938
Also called: Zinc pyrithione (JAN); Sebulon shampoo (TN)

Properties
- Formula: (C5H4NOS)2. Zn
- Exact mass: 315.9319
- Mol weight: 317.70

Efficacy
- Antibacterial, Antifungal, Antiseborrheic

Classification
- Anatomical Therapeutic Chemical (ATC) classification > D DERMATOLOGICALS > D11 OTHER DERMATOLOGICAL PREPARATIONS > D11A OTHER DERMATOLOGICAL PREPARATIONS > D11AX Other dermatologicals > D11AX12 Pyrithione zinc

Comment
- Same as: C13427
- ATC code: D11AX12

Cross-references
- CAS: 13463-41-7
- PubChem: 7849000
- ChEBI: 32076
- LigandBox: D01938
- J-GLOBAL: J10.212A
